MLLT3 (myeloid/lymphoid or mixed-lineage leukemia (trithorax homolog, Drosophila); translocated to, 3)
Signalling relations curated in SPIKE. Organism: Homo sapiens.

- Upstream: MYC inhibits (-) MLLT3 by transcription regulation. MYC putative target genes [Zeller 2006, PMID 17093053]
- Upstream: CREB1 activates (+) MLLT3 by transcription regulation. CREB1 TF target genes [Sherman 2010, PMID 20864035]
- Interacts with: LRIF1 (Y2H) [PMID 16169070]; AFF4 (IP) [PMID 20153263]; CCR5 (Y2H) [PMID 17145710]; MCM6 (IP) [PMID 16189514]; EEF1A1 (IP) [PMID 16169070]; DOT1L (IP) [PMID 20153263]; RIF1 (Y2H) [PMID 17145710]; BCOR (IP) [PMID 16713569]; APPBP2 (IP) [PMID 16189514]; PTN (IP) [PMID 16169070, 16713569]